beta-D-Gal-(1->3)-beta-D-GlcNAc-(1->3)-alpha-D-Gal-(1->3)-alpha-D-GlcNAc-PP-undecaprenol (cpd47383) in ModelSEED biochemistry

formula C83H136N2O27P2, charge -2, mass 1655.932; SMILES CC(=O)N[C@H]1[C@H](O[C@H]2[C@@H](O)[C@@H](CO)O[C@H](O[C@H]3[C@H](O)[C@@H](CO)O[C@H](OP(=O)([O-])OP(=O)([O-])OC/C=C(/C)CC/C=C(/C)CC/C=C(/C)CC/C=C(/C)CC/C=C(/C)CC/C=C(/C)CC/C=C(/C)CC/C=C(/C)CC/C=C(\C)CC/C=C(\C)CCC=C(C)C)[C@@H]3NC(C)=O)[C@@H]2O)O[C@H](CO)[C@@H](O)[C@@H]1O[C@@H]1O[C@H](CO)[C@H](O)[C@H](O)[C@H]1O; InChIKey SCFVSUDUNSGQKA-BUZGFTKESA-L

Synonyms: beta-D-galactosyl-(1->3)-beta-N-acetyl-D-glucosaminyl-(1->3)-alpha-D-galactopyranosyl-(1->3)-N-acetyl-alpha-D-glucosaminyl-diphospho-ditrans,octacis-undecaprenol

MetaCyc CPD-23818

Formed in:
- UDP-D-galactopyranose + beta-D-GlcNAc-(1->3)-alpha-D-Gal-(1->3)-alpha-D-GlcNAc-PP-undecaprenol <=> UDP + H+ + beta-D-Gal-(1->3)-beta-D-GlcNAc-(1->3)-alpha-D-Gal-(1->3)-alpha-D-GlcNAc-PP-undecaprenol (rxn58993)
Consumed in:
- GDP-L-colitose + beta-D-Gal-(1->3)-beta-D-GlcNAc-(1->3)-alpha-D-Gal-(1->3)-alpha-D-GlcNAc-PP-undecaprenol <=> GDP + H+ + alpha-D-Col-(1->2)-beta-D-Gal-(1->3)-beta-D-GlcNAc-(1->3)-alpha-D-Gal-(1->3)-alpha-D-GlcNAc-PP-undecaprenol (rxn59940)